Organism: Homo sapiens
Source: CORUM
Cell line: HEK-293T cells
Purification: coimmunoprecipitation
Reference: PMID 16037064

Subunits (3):
- CCM2 (CCM2 scaffold protein): Cerebral cavernous malformations 2 protein
- KRIT1 (KRIT1 ankyrin repeat containing): Krev interaction trapped protein 1
- MAP3K3 (mitogen-activated protein kinase kinase kinase 3): Mitogen-activated protein kinase kinase kinase 3

Complex: CCM2-KRIT1-MEKK3 complex
Functions: regulation of p38MAPK cascade
